MNXR107770: steroid,reduced ferredoxin:oxygen oxidoreductase (11-hydroxylating)

Reaction: 2 a reduced ferredoxin [iron-sulfur] cluster + 2 H(+) + 11-deoxycortisol + O2 = 2 an oxidized ferredoxin [iron-sulfur] cluster + cortisol + H2O
Mass and charge balanced.
Compounds:
- a reduced ferredoxin [iron-sulfur] cluster (MNXM169; metacycM:Reduced-ferredoxins), Fe2S2*8, charge 1, SMILES [*][*][Fe+2]1([*][*])[S-2][Fe+3]([*][*])([*][*])[S-2]1
- H(+) (MNXM1; mnx:PROTON), H, charge 1, SMILES [H+]
- 11-deoxycortisol (MNXM728289; chebi:28324), C21H30O4, charge 0, SMILES C[C@]12CCC(=O)C=C1CC[C@@H]1[C@@H]2CC[C@@]2(C)[C@H]1CC[C@]2(O)C(=O)CO
- O2 (MNXM735438; chebi:15379), O2, charge 0, SMILES O=O
- an oxidized ferredoxin [iron-sulfur] cluster (MNXM178; metacycM:Oxidized-ferredoxins), Fe2S2*8, charge 2, SMILES [*][*][Fe+3]1([*][*])[S-2][Fe+3]([*][*])([*][*])[S-2]1
- cortisol (MNXM730404; chebi:17650), C21H30O5, charge 0, SMILES C[C@]12CCC(=O)C=C1CC[C@@H]1[C@@H]2[C@@H](O)C[C@@]2(C)[C@H]1CC[C@]2(O)C(=O)CO
- H2O (WATER; mnx:WATER), H2O, charge 0, SMILES [H]O[H]
EC numbers: 1.14.15.4 (steroid 11beta-monooxygenase)

The same reaction in each source database:
- KEGG R02843 (steroid,reduced ferredoxin:oxygen oxidoreductase (11-hydroxylating)): 11-Deoxycortisol + 2 Reduced ferredoxin + Oxygen + 2 H+ <=> Cortisol + 2 Oxidized ferredoxin + H2O
